Candidate Homo sapiens genes, from OCR of the figure and alias matching: AIMP2, SERTAD3, TP53, TP63, TP73, CRK, MAPK14, MAPK1, GRAP2, AHSA1, POLDIP2, MAPK11, MAPK12, MAPK13, CDKN1A, TCEAL1, NSG1, H3P16

Caption: The hypothetical pathway for miR-92a-induced invasion, migration and proliferation in PCa cells.
Paper: MicroRNA-92a Targets SERTAD3 and Regulates the Growth, Invasion, and Migration of Prostate Cancer Cells via the P53 Pathway. Shuo Zhang, et al. Onco Targets Ther. 2020;13:5495-5514. PMC7298502, F9
Pathway figure: Hypothetical pathway for miR-92a-induced invasion, migration and proliferation in PCa cells
